MNXR198007: reaction in the MetaNetX namespace

Reaction: Cinchonamine = Corynantheal
Not balanced or not checked.

The same reaction in each source database:
- KEGG R08498: Corynantheal <=> Cinchonamine
